Automatic matches of the figure's words to Drosophila melanogaster gene names (unchecked): Sdr, asl, InR, SREBP
Automatic matches of the figure's words to Homo sapiens gene names (unchecked): ASL, PTEN, TSC1, TSC2, RHEB, GSK3B, MYC

Caption: The insulin signaling pathway. The binding of insulin to its receptor initiates a phosphorylation cascade that results in the regulation of metabolism through several effectors. Names for the vertebrate counterparts of the pathway appear below their Drosophila names. CAT-1: cationic amino acid transporter-1; Imp-L2: ecdysone-inducible gene L2; IGFBPs: insulin-like growth factor binding proteins; ASL: acid-labile subunit; SDR: secreted decoy of InR; dILPs 1–7: insulin-like ligands 1–7; IGFs: insulin-like growth factors; InR: insulin receptor; IRS/chico: insulin receptor substrate; PI3K: phosphatidylinositol 3-kinase (two subunits: Pi3K92E is the catalytic subunit, and Pi3K21B is the regulatory subunit); PIP2: phosphatidylinositol 4,5-bisphosphate; PIP3: phosphatidylinositol 3,4,5-trisphosphate; PTEN: phosphatase and tensin homolog; dPDK1: 3-phosphoinositide dependent protein kinase-1; GSK3β: glycogen synthase kinase 3 beta; Tsc1-2: tuberous sclerosis proteins 1 and 2; Rheb: Ras homolog enriched in brain; TOR-C1: target of rapamycin complex 1 (the TOR-C1 complex consists primarily of TOR, regulatory associated protein of TOR (raptor), and lethal with Sec-13 protein 8 (LST8)); TOR-C2: target of rapamycin complex 2 (the TOR-C2 complex consists primarily of TOR, rapamycin-insensitive companion of TOR (Rictor), and stress-activated protein kinase-interacting protein 1 (Sin1)); Myc: Myc protein; SREBP: sterol regulatory element-binding protein; S6K: ribosomal protein S6 kinase beta-1; 4E-BP: eukaryotic translation initiation factor 4E-binding protein 1; FoxO: Forkhead box O transcription factor. Dashed lines indicate an indirect interaction; arrows and bar-headed lines indicate activation and inhibition, respectively.
Paper: Drosophila melanogaster as a Model for Diabetes Type 2 Progression. Jéssica P. Álvarez-Rendón, et al. Biomed Res Int. 2018;2018:1417528. PMC5941822, F1
Pathway figure: Insulin signaling pathway
